RFC4: pathway-derived functional interactions
Reactome functional interaction network. Organism: Homo sapiens.

RFC4 acts on [activation, same complex, shared input] NBN.
RFC4 acts on [activation] FAAP100, FANCA, FANCB, FANCC, FANCD2, FANCE, FANCF, FANCG, FANCI, FANCL, HES1, MCM2, MDM2, UBE2T.
RFC4 acts on [catalysis, same complex, shared input] HUS1, ISG15, PCNA, RAD1, RAD9A, RAD9B.
RFC4 acts on [catalysis, shared input] UBA7.
RFC4 acts on [catalysis] TP53.
RFC4 acts on and is acted on by [activation, catalysis, same complex, shared input] RPS27A, UBA52, UBB, UBC.
RFC4 is acted on by [activation] MCM7, PCLAF, YWHAZ.
RFC4 is acted on by [catalysis, same complex, shared input] ERCC1, ERCC4, LIG1.
RFC4 is acted on by [catalysis] LIG3, XRCC1.
RFC4 is acted on by [expression control] E2F1.
RFC4 is functionally linked, without direction, to [same complex, shared input] ACD, APEX1, AQR, ATM, ATR, ATRIP, BARD1, BLM, BRCA1, BRIP1, CCNH, CDC6, CDK7, CEP164, CHD1L, CHEK1, CHTF18, CHTF8, CLSPN, CUL4A, CUL4B, DDB1, DDB2, DNA2, DSCC1, DTL, ERCC2, ERCC3, ERCC5, ERCC6, ERCC8, EXO1, FEN1, GTF2H1, GTF2H2, GTF2H3, GTF2H4, GTF2H5, ISY1, KAT5, MAD2L2, MNAT1, MRE11, NPLOC4, PARP1, POLA1, POLA2, POLD1, POLD2, POLD3, POLD4, POLH, POLI, POLK, POLR2A, POLR2B, POLR2C, POLR2D, POLR2E, POLR2F, POLR2G, POLR2H, POLR2I, POLR2J, POLR2K, POLR2L, POT1, PPIE, PRIM1, PRIM2, PRPF19, RAD18, RAD50, RAD51, RAD52, RBBP8, RBX1, REV1, REV3L, RFC2, RFC3, RFC5, RHNO1, RMI1, RMI2, RPA1, RPA2, RPA3, SMARCAL1, SPRTN, TCEA1, TERF1, TERF2, TERF2IP, TIMELESS, TINF2, TIPIN, TOP3A, TOPBP1, TRIM25, UBE2B, UBE2L6, UFD1, USP1, USP10, USP43, USP7, UVSSA, VCP, WDR48, WRN, XAB2, XPA, ZNF830.
RFC4 is functionally linked, without direction, to [same complex] RAD17, RFC1.
RFC4 is functionally linked, without direction, to [shared input] BRCA2, CTC1, POLB, SEM1, STN1, TEN1.
RFC4 is inhibited by (-) [inhibition] RCHY1.